Ctnnd2: innate immunity interactions
Curated in InnateDB. Organism: Mus musculus.

Cttn physically associates with Ctnnd2 (physical association). coimmunoprecipitation, E-18 rat primary hippocampal neuron, PMID 12835311